Organism: Christiangramia forsetii (strain DSM 17595 / CGMCC 1.15422 / KT0803) (Gramella forsetii)

Sub-pathway: chorismate from D-erythrose 4-phosphate and phosphoenolpyruvate
Step 7 of 7: Chorismate synthase, gene aroC (GFO_1627), UniProt A0M1V5, EC 4.2.3.5
  5-O-(1-carboxyvinyl)-3-phosphoshikimate = chorismate + phosphate [RHEA:21020]
  Cofactors: FMNH2
  Evidence for the pathway: by sequence model

Pathway: chorismate biosynthesis (metabolic intermediate biosynthesis) in Christiangramia forsetii (strain DSM 17595 / CGMCC 1.15422 / KT0803) (Gramella forsetii).
